# Female Urogenital Diseases
Organism: Homo sapiens
Source: DisGeNet, disease

Members (18):
AMH, AMHR2, BMPR1A, EMX2, ESR1, HOXA10, HOXA11, HOXA13, IGF1, LHX1, LIF, MSX2, PAX2, TIMP1, TP63, WNT4, WNT5A, WNT7A